Type: protein
Organism: Homo sapiens

Targets:
[this protein] down-regulates NDN (indirect). PMID 24392140
[this protein] is a component of Polycomb repressive complex 1 (complex). PMID 31608994
[this protein] increases the expression of [this protein] by transcriptional regulation. PMID 23239878
[this protein] represses the expression of CDKN2A by transcriptional regulation. PMID 24392140, PMID 20551323
[this protein] represses the expression of CDKN2A by transcriptional regulation (indirect). PMID 20551323
[this protein] represses the expression of PTEN by transcriptional regulation (indirect). PMID 19884659
[this protein] up-regulates the activity of H2AX by ubiquitination. PMID 26633535

Regulator: BMI1
Identifier: P35226
Protein name: Polycomb complex protein BMI-1